collagen and calcium-binding EGF domain-containing protein 1
KEGG ortholog K19638
Symbol: CCBE1

## Diseases
- Hennekam lymphangiectasia-lymphedema syndrome (H02169)

## Functional classification
- KEGG Orthology (KO) > Not Included in Pathway or Brite > Unclassified: signaling and cellular processes > Signaling proteins

## Genes in model organisms
- Homo sapiens (human): CCBE1
- Mus musculus (house mouse): Ccbe1
- Rattus norvegicus (rat): Ccbe1
- Danio rerio (zebrafish): ccbe1

## Cross-references
- GO: 0005518

## References
- Roukens MG et al. Functional Dissection of the CCBE1 Protein: A Crucial Requirement for the Collagen Repeat Domain. Circ Res 116:1660-9 (2015) doi:10.1161/CIRCRESAHA.116.304949
